PurR regulon
Lactobacillus helveticus DPC 4571, RegPrecise 3

Biological process: Purine metabolism
Effector: 5-phosphoribosyl 1-pyrophosphate
Regulator family: PurR
Regulator locus tag: lhv_0234
Regulog: PurR - Lactobacillaceae
Regulator type: Transcription factor
Regulation mode: repressor
Size: 9 genes in 5 operons
Method: comparative genomics reconstruction; positions are relative to the first gene's start codon

Regulated operons:
- fhs-purE-purK. Site: AAATACAAACAAA at -73 (score 4.1). Genes: fhs (lhv_1535): Formate--tetrahydrofolate ligase (EC 6.3.4.3); purE (lhv_1534): Phosphoribosylaminoimidazole carboxylase catalytic subunit (EC 4.1.1.21); purK (lhv_1533): Phosphoribosylaminoimidazole carboxylase ATPase subunit (EC 4.1.1.21).
- purA-purB. Site: AAAATCGAACTAT at -134 (score 4.9). Genes: purA (lhv_2030): Adenylosuccinate synthetase (EC 6.3.4.4); purB (lhv_2029): Adenylosuccinate lyase (EC 4.3.2.2).
- pbuO. Site: AAAATCGAACAAA at -96 (score 4.4). Genes: pbuO (lhv_2087): Guanine/hypoxanthine permease.
- pbuO. Site: AAACACGAACATT at -31 (score 5.6). Genes: pbuO (lhv_2082): Guanine/hypoxanthine permease.
- purR-glmU. Site: AAAGCCAAACGTT at -27 (score 4.1). Genes: purR (lhv_0234): Purine metabolism transcriptional regulator PurR, PurR family; glmU (lhv_0235): N-acetylglucosamine-1-phosphate uridyltransferase (EC 2.7.7.23) / Glucosamine-1-phosphate N-acetyltransferase (EC 2.3.1.157).
